A compound

Properties:
Formula: C8H12NO10PR2

Reactions:
CDP-diacylglycerol + L-Serine <=> CMP + this compound (R01800, EC 2.7.8.8)
this compound <=> Phosphatidylethanolamine + CO2 (R02055, EC 4.1.1.65)
this compound + H2O <=> 2-Acyl-sn-glycero-3-phosphoserine + Fatty acid (R04034, EC 3.1.1.111, 3.1.1.32)
Phosphatidylethanolamine + L-Serine <=> this compound + Ethanolamine (R07376, EC 2.7.8.29)
Phosphatidylcholine + L-Serine <=> this compound + Choline (R07377)
Acyl-CoA + 1-Acyl-sn-glycero-3-phosphoserine <=> CoA + this compound (R09035, EC 2.3.1.-)

Pathways:
Glycine, serine and threonine metabolism (map00260)
Glycerophospholipid metabolism (map00564)
Metabolic pathways (map01100)
Biosynthesis of secondary metabolites (map01110)
Efferocytosis (map04148)
Leishmaniasis (map05140)
Amoebiasis (map05146)
Systemic lupus erythematosus (map05322)

Modules:
Phosphatidylethanolamine (PE) biosynthesis, PA => PS => PE (M00093)

Networks:
Efferocytosis (nt06535)

Classification:
Compounds with biological roles > Lipids > Phospholipids > Glycerophospholipids
Lipids > GP  Glycerophospholipids > GP03 Glycerophosphoserines > GP0301 Diacylglycerophosphoserines
Anatomical Therapeutic Chemical (ATC) classification > A ALIMENTARY TRACT AND METABOLISM > A05 BILE AND LIVER THERAPY > A05B LIVER THERAPY, LIPOTROPICS > A05BA Liver therapy > A05BA10 Phospholipids

Name of this compound: Phosphatidylserine
KEGG compound C02737
Also called: Phosphatidyl-L-serine; 1,2-Diacyl-sn-glycerol 3-phospho-L-serine; 3-O-sn-Phosphatidyl-L-serine; O3-Phosphatidyl-L-serine; L-1-Phosphatidylserine

Comment:
Generic compound in reaction hierarchy
ATC code: A05BA10

Cross-references:
PubChem: 5698
